Schematic diagram illustrating the specific cascade and signalling pathway in LPS-primed macrophages stimulated with nanoparticles
The NLRP3 inflammasome is activated by nanoparticles through ATP, ADP and adenosine. L Baron, et al. Cell Death Dis. 2015 Feb;6(2):e1629. PMC4669808, F9

Schematic diagram illustrating the specific cascade and signalling pathway in LPS-primed macrophages stimulated with nanoparticles. LPS priming induces transcription of pro-IL-1β gene upon activation of the transcription factor NF-κB (1). Nanoparticle uptake (2) leads to the active release of intracellular ATP (3) through pannexin/connexin hemichannels (4). This extracellular ATP (eATP) may activate ATP-gated P2X7 receptor (P2X7) to amplify ATP release in a P2X7-dependent way (5). ATP or its derived catabolism products act through on other P1 or P2 (P2X and P2Y) purinergic receptors. In particular, ATP via P2Y2 and ADP through P2Y1 activate PLC-β, which promotes NLRP3 inflammasome via modulation of cellular Ca2+ and K+ flux (6). Adenosine (Ado), another hydrolysed product of ATP, activates P1 receptors (A2A, A2B and A3) leading to NLRP3 inflammasome activation (7). After NLRP3 receptor activation via signalling through multiple purinergic receptors, NLRP3 inflammasome builds up and matures pro-IL-1β (9) into IL-1β, which is secreted by macrophages (10). In case of extracellular Ado accumulation, equilibrative nucleotide transporters (ENTs) regulate adenosine through its cellular reuptake, which may be inhibited by the ENT inhibitors MBMPR and/or 5-Iodotubercidin (a). Metabolisation of intracellular Ado into ATP by adenosine kinase (AK) renews ATP stock (b) and may be inhibited by the AK inhibitor 5-Iodotubercidin. Increased intracellular ATP contents may lead to ATP release (4), NLRP3 inflammasome activation (9) and IL-1β secretion (10)
